Controversial Role of IL-33 in Lung Cancer
The Controversial Role of IL-33 in Lung Cancer. Keshan Yang, et al. Front Immunol. 2022;13:897356. PMC9134343, F3

(A) The anti-lung cancer effects: IL-33 can promote the differentiation and maturation of DCs through MyD88 pathway, thus increasing the antitumor effect of CD8+ T cells and NK cells. It is also able to enhance the secretion of GZmB and IFN-γ by CD8+ T cells and NK cells through NF-κB pathway. Notably, IL-33 downregulates PD-1 expression in CD8+ T cells, and its interaction with TNF-α, which up-regulates ST2 expression in NK cells, enhances antitumor effects. (B) The pro-lung cancer effects: By up-regulating the expression of GLUT1 on lung cancer cells, IL-33 can enhance their glucose uptake and glycolysis, which lead to the proliferation of lung cancer cells. IL-33 increases the secretion of the antimicrobial peptide LL-37 in macrophages. LL-37 cooperates with IL-33 to increase the phosphorylation of p38 MAPK as well as NF-kB p65 pathways, and augment IL-6 and IL-1b secretion, thus resulting in the proliferation of lung cancer cells. IL-33 can increase the frequency of Tregs in tumor-infiltrating lymphocytes and enhance the differentiation and function of Tregs by up-regulating the expression of FoxP3, which can lead to immune escape.

Possible Homo sapiens genes, matched automatically to the figure's text: GZMB, MYD88, ST2, IL33, FOXP3
